# Colesevelam (INN)
KEGG drug D07743
Also called: Cholestagel (TN)

## Properties
* Formula: (C3H7N)m. (C3H5ClO)n. (C12H27ClN2)o. (C13H27N)p

## Efficacy
* Antihyperlipidemic, Bile acid sequestrant

## Targets
* Bile acid

## Class
* Hypolipidemic agent
* DG01946  Hypolipidemic agent
* DG01945  Bile acid sequestrant

## Classification
* Anatomical Therapeutic Chemical (ATC) classification > C CARDIOVASCULAR SYSTEM > C10 LIPID MODIFYING AGENTS > C10A LIPID MODIFYING AGENTS, PLAIN > C10AC Bile acid sequestrants > C10AC04 Colesevelam
* Drug groups > Hypolipidemic agent > DG01946  Hypolipidemic agent > DG01945  Bile acid sequestrant > DG00361  Colesevelam

## Comment
* ATC code: C10AC04
* Chemical structure group: DG00361
* Product (DG00361): D03582<US>

## Cross-references
* CAS: 182815-43-6
* PubChem: 51092037
* ChEBI: 59594
